Relations of Homo sapiens PPIAP26 in Comparative Toxicogenomics Database, through Pathway Commons

PPIAP26 is affected by Arsenic [PMID 32525701].